diethyl tartrate
Mus musculus, Comparative Toxicogenomics Database, MeSH C064501

Effects on cell and tissue processes:
- [bisphenol F affects tartrate metabolic process] which results in increased abundance of diethyl tartrate, in Liver (PMID 38685157)
